Chorismate biosynthesis in Thermococcus onnurineus (strain NA1)

Class: Metabolic intermediate biosynthesis

Sub-pathway: chorismate from D-erythrose 4-phosphate and phosphoenolpyruvate
Step 3 of 7: 3-dehydroquinate dehydratase, gene aroD (TON_1135), UniProt B6YX10, EC 4.2.1.10
  3-dehydroquinate = 3-dehydroshikimate + H2O [RHEA:21096]
  Evidence for the pathway: by sequence model
